Organism: Homo sapiens
Source: CORUM
Cell line: HEK293 cells
Purification: anti tag coimmunoprecipitation
Reference: PMID 11706042

Subunits (2):
- TLR4 (toll like receptor 4): Toll-like receptor 4
- LY96 (lymphocyte antigen 96): Lymphocyte antigen 96

Complex: LY96-TLR4 complex
LPS is transferred to the TLR4-MD-2 complex by two accessory proteins, LPS-binding protein (LBP) and CD14.(PMID:16953972). Selected N-linked glycosylation sites of both MD-2 and TLR4 play key roles in the maintenance of the ability of the LPS receptor to recognize LPS (PMID:11706042).
Synonyms: TLR4-MD-2 intermediate complex; Toll-like receptor 4-MD-2 complex
Functions: lipopolysaccharide binding; toll-like receptor signaling pathway; response to lipopolysaccharide; toll-like receptor 4 signaling pathway; defense response to bacterium; innate immune response; positive regulation of DNA-templated transcription; positive regulation of NF-kappaB transcription factor activity
Drugs: The lipid A analogue eritoran (E5564) binds to MD-2 and inhibits LPS activation of TLR4 (PMID: 15912963).
